# endo-alpha-N-acetylgalactosaminidase
KEGG ortholog K17624
Symbol: engCP, engBF, endoEF
EC: 3.2.1.97

## Functional classification
KEGG Orthology (KO) > Not Included in Pathway or Brite > Unclassified: metabolism > Enzymes with EC numbers
Enzymes > 3. Hydrolases > 3.2  Glycosylases > 3.2.1  Glycosidases, i.e. enzymes that hydrolyse O- and S-glycosyl compounds > 3.2.1.97  endo-alpha-N-acetylgalactosaminidase

## Cross-references
GO: 0033926 0050110
CAZy: GH101

## References
Ashida H et al. Characterization of two different endo-alpha-N-acetylgalactosaminidases from probiotic and pathogenic enterobacteria, Bifidobacterium longum and Clostridium perfringens. Glycobiology 18:727-34 (2008) doi:10.1093/glycob/cwn053
Fujita K et al. Identification and molecular cloning of a novel glycoside hydrolase family of core 1 type O-glycan-specific endo-alpha-N-acetylgalactosaminidase from Bifidobacterium longum. J Biol Chem 280:37415-22 (2005) doi:10.1074/jbc.M506874200
Goda HM et al. Molecular cloning, expression, and characterization of a novel endo-alpha-N-acetylgalactosaminidase from Enterococcus faecalis. Biochem Biophys Res Commun 375:441-6 (2008) doi:10.1016/j.bbrc.2008.08.065
